Reaction class: C1x-C1y:*-O1a:C1x+C2x-C1x+C1x; C2x-C1x:*-*:C1x+N2x-C1y+N1x; N2x-N1x:*-*:C1y+C2x-C1y+C1x
KEGG reaction class RC03501 (atom-type changes at the reaction centre, the different atoms and the matched atoms)

Substrate-product pairs:
  Hydroxyproline / (S)-1-Pyrroline-5-carboxylate

Reactions:
  Hydroxyproline <=> (S)-1-Pyrroline-5-carboxylate + H2O (R11819)

Pathways:
  Arginine and proline metabolism (rn00330)
  Metabolic pathways (rn01100)

Orthologs:
  trans-4-hydroxy-L-proline dehydratase [EC:4.2.1.172] (K23121)
